Hyperlipidemic hypersensitivity to lethal microbial inflammation and its reversal by selective targeting of nuclear transport shuttles
Hyperlipidemic hypersensitivity to lethal microbial inflammation and its reversal by selective targeting of nuclear transport shuttles. Yan Liu, et al. Sci Rep. 2021;11:11907. PMC8184916, F8

Microbial inflammation is interwoven with metabolic inflammation. Polymicrobial causes (viruses, bacteria, fungi, and protozoa) evoke two signaling pathways (proinflammatory and metabolic). These pathways can be independently targeted by new, pathway selective NTMs, cSN50.1α and cSN50.1β, that respectively bind nuclear transport shuttles, Imp α5 and Imp β1, to modulate Imp α5-mediated nuclear import of stress responsive transcription factors (SRTFs), and Imp β1-mediated nuclear import of metabolic transcription factors (MTFs) such as SREBPs. Transcription factors ChREBPs can be imported to the nucleus either by heterodimeric complex Imp α5/Imp β1 or by Imp β1 alone. Inhibition of nuclear transport of SRTFs reduces expression of genes encoding mediators of inflammation, cytokines, chemokines, signal transducers, and cell adhesion molecules (see Fig. ). Inhibition of ChREBPs, that regulate genes encoding proteins involved in glucose homeostasis, reduces hyperglycemia and hypertriglyceridemia, inhibition of nuclear transport of SREBPs reduces expression of genes encoding proteins involved in synthesis of cholesterol, triglycerides, and fatty acids. The accumulation of these metabolites can activate proinflammatory pathway mediated by NF-κB RelA and other SRTFs thereby aggravating microbial inflammation (see text for details; NPS nuclear pore complex).
